Curated chemical-gene interactions, Comparative Toxicogenomics Database
Organism: organism not stated

The compound binds to protein:
- EGFR (PMID 22048644)

The compound results in decreased activity of protein:
- EGFR (PMID 12154034)

The compound results in decreased susceptibility to protein:
- TGFB1 (PMID 23086930)

Interactions in context:
- the compound inhibits the reaction [TGFB1 protein results in increased phosphorylation of AKT1 protein] (PMID 23086930)
- naphtho(1,2-b)furan-4,5-dione inhibits the reaction [the compound inhibits the reaction [EGF protein results in increased activity of MMP9 protein]] (PMID 23064031)
- naphtho(1,2-b)furan-4,5-dione inhibits the reaction [the compound inhibits the reaction [EGF protein results in increased expression of MMP9 protein]] (PMID 23064031)
- the compound inhibits the reaction [EGF protein results in increased activity of MMP9 protein] (PMID 23064031)
- the compound inhibits the reaction [EGF protein results in increased expression of MMP9 protein] (PMID 23064031)
- [the compound results in decreased activity of EGFR protein] inhibits the reaction [EGF protein results in increased chemical synthesis of Hyaluronic Acid] (PMID 21520325)
- [the compound results in decreased activity of EGFR protein] which results in decreased susceptibility to EGF protein (PMID 21520325)
- [the compound results in decreased activity of EGFR protein] inhibits the reaction [[[2-amino-1-methyl-6-phenylimidazo(4,5-b)pyridine results in increased phosphorylation of MAPK1 protein] co-treated with [2-amino-1-methyl-6-phenylimidazo(4,5-b)pyridine results in increased phosphorylation of MAPK3 protein]] results in increased phosphorylation of ELK1 protein] (PMID 18056474)
- [the compound results in decreased activity of EGFR protein] results in decreased activity of [OXT protein binds to and results in increased activity of OXTR protein] (PMID 12955084)
- the compound inhibits the reaction [TGFB1 protein results in increased phosphorylation of MAPK1 protein] (PMID 23086930)
- the compound inhibits the reaction [TGFB1 protein results in increased phosphorylation of MAPK3 protein] (PMID 23086930)

Effects on cell and tissue processes:
- the compound inhibits the reaction [ciglitazone results in increased apoptotic process], in Osteoblasts (PMID 16616945)
- [the compound results in decreased activity of EGFR protein] inhibits the reaction [[OXT protein binds to and results in increased activity of OXTR protein] which results in decreased cell population proliferation], in HEK293 Cells (PMID 12955084)
- the compound affects negative regulation of epidermal growth factor-activated receptor activity (PMID 24262764)

Compound: RTKI cpd (MeSH C101044)
